TRMT1 (TRM1 tRNA methyltransferase 1 homolog (S. cerevisiae))
Signalling relations curated in SPIKE. Organism: Homo sapiens.

Interacts with: MAGEA11 (Y2H) [PMID 16189514]